tetramethylpyrazine
Homo sapiens, Comparative Toxicogenomics Database, MeSH C017953

Tetramethylpyrazine results in increased expression of mRNA:
- ASIC3, ATP2A2, CYP11B1 (PMID 15520497)
- NR1H3, PPARG (PMID 28034800)
- HMOX1 (PMID 18842672)
- NFE2L2 (PMID 27477297)

Tetramethylpyrazine results in decreased expression of mRNA:
- ACTA2, COL1A1, CTNNB1, FN1 (PMID 27477297)
- APOC3 (PMID 15520497)
- ESR2 (PMID 39486648)

Tetramethylpyrazine results in decreased expression of protein:
- ACTA2, COL1A1, CTNNB1, FN1 (PMID 27477297)
- ESR2, POU5F1 (PMID 39486648)

Tetramethylpyrazine analog results in increased expression of protein:
- GCLC, HMOX1, NFE2L2 (PMID 25056784)

Tetramethylpyrazine results in increased expression of protein:
- ABCA1 (PMID 28034800)
- NFE2L2 (PMID 27477297)

Tetramethylpyrazine results in increased activity of protein:
- CAT (PMID 28034800)
- CFTR (PMID 15763242)

Tetramethylpyrazine analog results in increased expression of mRNA:
- GCLC, HMOX1 (PMID 25056784)

Interactions in context:
- NFE2L2 protein promotes the reaction [tetramethylpyrazine results in decreased expression of ACTA2 mRNA] (PMID 27477297)
- NFE2L2 protein promotes the reaction [tetramethylpyrazine results in decreased expression of ACTA2 protein] (PMID 27477297)
- tetramethylpyrazine inhibits the reaction [sodium arsenite results in increased expression of BAX protein] (PMID 26404762)
- tetramethylpyrazine inhibits the reaction [sodium arsenite results in decreased expression of BCL2L1 protein] (PMID 26404762)
- DDAH2 promotes the reaction [tetramethylpyrazine inhibits the reaction [Iron-Dextran Complex results in increased expression of CASP3 protein modified form]] (PMID 32135237)
- [tetramethylpyrazine co-treated with evodiamine] results in increased activity of CASP3 protein (PMID 39486648)
- tetramethylpyrazine inhibits the reaction [Iron-Dextran Complex results in increased expression of CASP3 protein modified form] (PMID 32135237)
- tetramethylpyrazine inhibits the reaction [sodium arsenite results in decreased expression of CASP9 protein] (PMID 26404762)
- DDAH2 promotes the reaction [tetramethylpyrazine inhibits the reaction [Iron-Dextran Complex results in decreased activity of CAT protein]] (PMID 32135237)
- tetramethylpyrazine inhibits the reaction [Iron-Dextran Complex results in decreased activity of CAT protein] (PMID 32135237)
- 1,2-bis(2-aminophenoxy)ethane N,N,N',N'-tetraacetic acid acetoxymethyl ester inhibits the reaction [tetramethylpyrazine results in increased activity of CFTR protein] (PMID 15763242)
- 3-((3-trifluoromethyl)phenyl)-5-((3-carboxyphenyl)methylene)-2-thioxo-4-thiazolidinone inhibits the reaction [tetramethylpyrazine results in increased activity of CFTR protein] (PMID 15763242)
- N-(2-(4-bromocinnamylamino)ethyl)-5-isoquinolinesulfonamide inhibits the reaction [tetramethylpyrazine results in increased activity of CFTR protein] (PMID 15763242)
- RMI 12330A inhibits the reaction [tetramethylpyrazine results in increased activity of CFTR protein] (PMID 15763242)
- NFE2L2 protein promotes the reaction [tetramethylpyrazine results in decreased expression of COL1A1 mRNA] (PMID 27477297)
- NFE2L2 protein promotes the reaction [tetramethylpyrazine results in decreased expression of COL1A1 protein] (PMID 27477297)
- NFE2L2 protein promotes the reaction [tetramethylpyrazine results in decreased expression of CTNNB1 mRNA] (PMID 27477297)
- NFE2L2 protein promotes the reaction [tetramethylpyrazine results in decreased expression of CTNNB1 protein] (PMID 27477297)
- tetramethylpyrazine inhibits the reaction [sodium arsenite results in increased expression of CTNNB1 protein] (PMID 24961358)
- DDAH2 promotes the reaction [tetramethylpyrazine inhibits the reaction [Iron-Dextran Complex results in decreased abundance of Nitric Oxide]] (PMID 32135237)
- DDAH2 promotes the reaction [tetramethylpyrazine inhibits the reaction [Iron-Dextran Complex results in decreased phosphorylation of NOS3 protein]] (PMID 32135237)
- DDAH2 promotes the reaction [tetramethylpyrazine inhibits the reaction [Iron-Dextran Complex results in increased abundance of Malondialdehyde]] (PMID 32135237)
- DDAH2 promotes the reaction [tetramethylpyrazine inhibits the reaction [Iron-Dextran Complex results in increased abundance of N,N-dimethylarginine]] (PMID 32135237)
- DDAH2 promotes the reaction [tetramethylpyrazine inhibits the reaction [Iron-Dextran Complex results in increased abundance of Reactive Oxygen Species]] (PMID 32135237)
- tetramethylpyrazine inhibits the reaction [Iron-Dextran Complex results in decreased expression of DDAH2 protein] (PMID 32135237)
- tetramethylpyrazine inhibits the reaction [[Iron-Dextran Complex results in decreased expression of DDAH2 protein] which results in increased abundance of N,N-dimethylarginine] (PMID 32135237)
- [evodiamine co-treated with tetramethylpyrazine] results in decreased expression of ESR2 mRNA (PMID 39486648)
- [evodiamine co-treated with tetramethylpyrazine] results in decreased expression of ESR2 protein (PMID 39486648)
- [evodiamine co-treated with tetramethylpyrazine] results in increased methylation of ESR2 promoter (PMID 39486648)
- POU5F1 protein inhibits the reaction [tetramethylpyrazine results in decreased expression of ESR2 mRNA] (PMID 39486648)
- POU5F1 protein inhibits the reaction [tetramethylpyrazine results in decreased expression of ESR2 protein] (PMID 39486648)
- [tetramethylpyrazine co-treated with evodiamine] inhibits the reaction [POU5F1 protein binds to ESR2 promoter] (PMID 39486648)
- tetramethylpyrazine inhibits the reaction [POU5F1 protein binds to ESR2 promoter] (PMID 39486648)
- NFE2L2 protein promotes the reaction [tetramethylpyrazine results in decreased expression of FN1 mRNA] (PMID 27477297)
- NFE2L2 protein promotes the reaction [tetramethylpyrazine results in decreased expression of FN1 protein] (PMID 27477297)
- [tetramethylpyrazine co-treated with evodiamine] results in increased expression of H2AX protein (PMID 39486648)
- tetramethylpyrazine inhibits the reaction [sodium arsenite results in increased expression of HMOX1 protein] (PMID 26404762)
- tetramethylpyrazine results in increased expression of and results in increased activity of HMOX1 protein (PMID 18842672)
- [evodiamine co-treated with tetramethylpyrazine] results in decreased expression of IL1B mRNA (PMID 39486648)
- [evodiamine co-treated with tetramethylpyrazine] results in decreased expression of IL6 mRNA (PMID 39486648)
- [evodiamine co-treated with tetramethylpyrazine] results in decreased secretion of IL6 protein (PMID 39486648)
- tetramethylpyrazine inhibits the reaction [sodium arsenite results in increased expression of JUN protein modified form] (PMID 26404762)
- tetramethylpyrazine inhibits the reaction [sodium arsenite results in increased phosphorylation of MAPK1 protein] (PMID 26404762)
- tetramethylpyrazine inhibits the reaction [sodium arsenite results in increased phosphorylation of MAPK3 protein] (PMID 26404762)
- tetramethylpyrazine inhibits the reaction [sodium arsenite results in increased phosphorylation of MAPK8 protein] (PMID 26404762)
- tetramethylpyrazine inhibits the reaction [sodium arsenite results in increased phosphorylation of MAPK9 protein] (PMID 26404762)
- [evodiamine co-treated with tetramethylpyrazine] results in decreased expression of MKI67 protein (PMID 39486648)
- NFE2L2 protein results in increased susceptibility to tetramethylpyrazine (PMID 27477297)
- tetramethylpyrazine inhibits the reaction [sodium arsenite results in increased expression of NFE2L2 protein] (PMID 26404762)
- tetramethylpyrazine inhibits the reaction [Iron-Dextran Complex results in decreased phosphorylation of NOS3 protein] (PMID 32135237)
- tetramethylpyrazine inhibits the reaction [sodium arsenite results in increased cleavage of PARP1 protein] (PMID 26404762)
- [evodiamine co-treated with tetramethylpyrazine] results in decreased expression of POU5F1 protein (PMID 39486648)
- [evodiamine co-treated with tetramethylpyrazine] results in decreased expression of PTGER3 mRNA (PMID 39486648)
- tetramethylpyrazine inhibits the reaction [sodium arsenite results in increased expression of PTGS2 protein] (PMID 24961358)
- tetramethylpyrazine inhibits the reaction [sodium arsenite results in increased expression of RELA protein modified form] (PMID 24961358)
- tetramethylpyrazine inhibits the reaction [sodium arsenite results in increased expression of SRRT protein] (PMID 26404762)
- [evodiamine co-treated with tetramethylpyrazine] results in decreased expression of TNF mRNA (PMID 39486648)
- [evodiamine co-treated with tetramethylpyrazine] results in decreased secretion of TNF protein (PMID 39486648)
- tetramethylpyrazine inhibits the reaction [sodium arsenite results in increased expression of TNF protein] (PMID 24961358)

Effects on cell and tissue processes:
- [evodiamine co-treated with tetramethylpyrazine] results in increased apoptotic process, in Endometrium, Stromal Cells (PMID 39486648)
- [evodiamine co-treated with tetramethylpyrazine] affects ATP metabolic process, in Endometrium, Stromal Cells, Intracellular Space (PMID 39486648)
- [[evodiamine co-treated with tetramethylpyrazine] affects ATP metabolic process] which results in decreased abundance of Adenosine Triphosphate, in Endometrium, Stromal Cells, Intracellular Space (PMID 39486648)
- [evodiamine co-treated with tetramethylpyrazine] results in decreased cell population proliferation, in Endometrium, Stromal Cells (PMID 39486648)
- tetramethylpyrazine results in increased cholesterol efflux, in Hep G2 Cells (PMID 28034800)
- [tetramethylpyrazine co-treated with evodiamine] results in increased detection of oxidative stress, in Endometrium, Stromal Cells (PMID 39486648)
- [[tetramethylpyrazine co-treated with evodiamine] results in increased detection of oxidative stress] which results in increased abundance of 3-nitrotyrosine, in Endometrium, Stromal Cells (PMID 39486648)
- [[tetramethylpyrazine co-treated with evodiamine] results in increased detection of oxidative stress] which results in increased abundance of 8-Hydroxy-2'-Deoxyguanosine, in Endometrium, Stromal Cells (PMID 39486648)
- [[tetramethylpyrazine co-treated with evodiamine] results in increased detection of oxidative stress] which results in increased abundance of Reactive Oxygen Species, in Endometrium, Stromal Cells (PMID 39486648)
- [[tetramethylpyrazine co-treated with evodiamine] results in increased detection of oxidative stress] which results in increased expression of H2AX protein, in Endometrium, Stromal Cells (PMID 39486648)
- [evodiamine co-treated with tetramethylpyrazine] results in decreased DNA replication, in Endometrium, Stromal Cells (PMID 39486648)
- tetramethylpyrazine inhibits the reaction [sodium arsenite affects glutathione metabolic process], in Kidney Tubules, Proximal, Epithelial Cells, Cell Line (PMID 24961358)
- tetramethylpyrazine analog results in increased hydrogen peroxide biosynthetic process, in Hep G2 Cells (PMID 25056784)
- NFE2L2 protein promotes the reaction [tetramethylpyrazine results in increased lipid droplet organization], in Hepatic Stellate Cells, Cell Line (PMID 27477297)
- tetramethylpyrazine results in increased lipid droplet organization, in Hepatic Stellate Cells, Cell Line (PMID 27477297)
- tetramethylpyrazine inhibits the reaction [Iron-Dextran Complex results in increased lipid oxidation], in Human Umbilical Vein Endothelial Cells (PMID 32135237)
- tetramethylpyrazine inhibits the reaction [[Iron-Dextran Complex results in increased lipid oxidation] which results in increased abundance of Malondialdehyde], in Human Umbilical Vein Endothelial Cells (PMID 32135237)
- [evodiamine co-treated with tetramethylpyrazine] results in decreased mitochondrial DNA replication, in Endometrium, Stromal Cells, Mitochondria (PMID 39486648)
- DDAH2 promotes the reaction [tetramethylpyrazine inhibits the reaction [Iron-Dextran Complex results in increased negative regulation of cell population proliferation]], in Human Umbilical Vein Endothelial Cells (PMID 32135237)
- tetramethylpyrazine inhibits the reaction [Iron-Dextran Complex results in increased negative regulation of cell population proliferation], in Human Umbilical Vein Endothelial Cells (PMID 32135237)
- DDAH2 promotes the reaction [tetramethylpyrazine inhibits the reaction [Iron-Dextran Complex results in increased negative regulation of glutathione peroxidase activity]], in Human Umbilical Vein Endothelial Cells (PMID 32135237)
- tetramethylpyrazine inhibits the reaction [Iron-Dextran Complex results in increased negative regulation of glutathione peroxidase activity], in Human Umbilical Vein Endothelial Cells (PMID 32135237)
- DDAH2 promotes the reaction [tetramethylpyrazine inhibits the reaction [Iron-Dextran Complex results in increased negative regulation of mitochondrial membrane potential]], in Human Umbilical Vein Endothelial Cells (PMID 32135237)
- tetramethylpyrazine inhibits the reaction [Iron-Dextran Complex results in increased negative regulation of mitochondrial membrane potential], in Human Umbilical Vein Endothelial Cells (PMID 32135237)
- tetramethylpyrazine inhibits the reaction [sodium arsenite affects negative regulation of mitochondrial membrane potential], in Kidney Tubules, Proximal, Epithelial Cells, Cell Line (PMID 24961358)
- tetramethylpyrazine inhibits the reaction [Iron-Dextran Complex results in decreased negative regulation of nitric oxide biosynthetic process], in Human Umbilical Vein Endothelial Cells (PMID 32135237)
- DDAH2 promotes the reaction [tetramethylpyrazine inhibits the reaction [Iron-Dextran Complex results in increased negative regulation of superoxide dismutase activity]], in Human Umbilical Vein Endothelial Cells (PMID 32135237)
- tetramethylpyrazine inhibits the reaction [Iron-Dextran Complex results in increased negative regulation of superoxide dismutase activity], in Human Umbilical Vein Endothelial Cells (PMID 32135237)
- DDAH2 promotes the reaction [tetramethylpyrazine inhibits the reaction [Iron-Dextran Complex results in increased positive regulation of apoptotic process]], in Human Umbilical Vein Endothelial Cells (PMID 32135237)
- tetramethylpyrazine inhibits the reaction [Iron-Dextran Complex results in increased positive regulation of apoptotic process], in Human Umbilical Vein Endothelial Cells (PMID 32135237)
- tetramethylpyrazine inhibits the reaction [sodium arsenite affects positive regulation of apoptotic process], in Kidney Tubules, Proximal, Epithelial Cells, Cell Line (PMID 24961358)
- tetramethylpyrazine inhibits the reaction [sodium arsenite results in increased positive regulation of apoptotic process], in Kidney Tubules, Proximal, Epithelial Cells, Cell Line (PMID 26404762)
- tetramethylpyrazine inhibits the reaction [sodium arsenite affects positive regulation of autophagy], in Kidney Tubules, Proximal, Epithelial Cells, Cell Line (PMID 24961358)
- NFE2L2 protein promotes the reaction [tetramethylpyrazine results in increased positive regulation of cell death], in Hepatic Stellate Cells, Cell Line (PMID 27477297)
- tetramethylpyrazine results in increased positive regulation of cell death, in Hepatic Stellate Cells, Cell Line (PMID 27477297)
- NFE2L2 protein promotes the reaction [tetramethylpyrazine results in decreased positive regulation of cell migration], in Hepatic Stellate Cells, Cell Line (PMID 27477297)
- tetramethylpyrazine results in decreased positive regulation of cell migration, in Hepatic Stellate Cells, Cell Line (PMID 27477297)
- DDAH2 promotes the reaction [tetramethylpyrazine inhibits the reaction [Iron-Dextran Complex results in increased positive regulation of cytolysis]], in Human Umbilical Vein Endothelial Cells (PMID 32135237)
- tetramethylpyrazine inhibits the reaction [Iron-Dextran Complex results in increased positive regulation of cytolysis], in Human Umbilical Vein Endothelial Cells (PMID 32135237)
- tetramethylpyrazine results in decreased positive regulation of extracellular matrix assembly, in Hepatic Stellate Cells, Cell Line (PMID 27477297)
- NFE2L2 protein promotes the reaction [tetramethylpyrazine results in decreased positive regulation of hepatic stellate cell activation], in Hepatic Stellate Cells, Cell Line (PMID 27477297)
- tetramethylpyrazine results in decreased positive regulation of hepatic stellate cell activation, in Hepatic Stellate Cells, Cell Line (PMID 27477297)
- DDAH2 promotes the reaction [tetramethylpyrazine inhibits the reaction [Iron-Dextran Complex results in increased positive regulation of mitochondrial membrane permeability involved in apoptotic process]], in Human Umbilical Vein Endothelial Cells (PMID 32135237)
- tetramethylpyrazine inhibits the reaction [Iron-Dextran Complex results in increased positive regulation of mitochondrial membrane permeability involved in apoptotic process], in Human Umbilical Vein Endothelial Cells (PMID 32135237)
- tetramethylpyrazine inhibits the reaction [sodium arsenite results in decreased positive regulation of mitochondrion organization], in Kidney Tubules, Proximal, Epithelial Cells, Cell Line (PMID 26404762)
- tetramethylpyrazine inhibits the reaction [sodium arsenite affects positive regulation of NF-kappaB transcription factor activity], in Kidney Tubules, Proximal, Epithelial Cells, Cell Line (PMID 24961358)
- tetramethylpyrazine inhibits the reaction [sodium arsenite results in increased positive regulation of p38MAPK cascade], in Kidney Tubules, Proximal, Epithelial Cells, Cell Line (PMID 26404762)
- tetramethylpyrazine results in increased positive regulation of protein import into nucleus, in Hepatic Stellate Cells, Cell Line (PMID 27477297)
- [tetramethylpyrazine results in increased positive regulation of protein import into nucleus] which affects the localization of NFE2L2 protein, in Hepatic Stellate Cells, Cell Line (PMID 27477297)
- tetramethylpyrazine inhibits the reaction [Iron-Dextran Complex results in increased positive regulation of reactive oxygen species biosynthetic process], in Human Umbilical Vein Endothelial Cells (PMID 32135237)
- tetramethylpyrazine inhibits the reaction [sodium arsenite affects positive regulation of reactive oxygen species biosynthetic process], in Kidney Tubules, Proximal, Epithelial Cells, Cell Line (PMID 24961358)
- tetramethylpyrazine inhibits the reaction [sodium arsenite results in increased positive regulation of reactive oxygen species biosynthetic process], in Kidney Tubules, Proximal, Epithelial Cells, Cell Line (PMID 26404762)
- NFE2L2 protein promotes the reaction [tetramethylpyrazine results in decreased positive regulation of stress fiber assembly], in Hepatic Stellate Cells, Cell Line (PMID 27477297)
- tetramethylpyrazine results in decreased positive regulation of stress fiber assembly, in Hepatic Stellate Cells, Cell Line (PMID 27477297)
- tetramethylpyrazine inhibits the reaction [sodium arsenite affects positive regulation of tumor necrosis factor production], in Kidney Tubules, Proximal, Epithelial Cells, Cell Line (PMID 24961358)
- [evodiamine co-treated with tetramethylpyrazine] affects prostaglandin metabolic process, in Endometrium, Stromal Cells (PMID 39486648)
- [evodiamine co-treated with tetramethylpyrazine] affects prostaglandin secretion, in Endometrium, Stromal Cells (PMID 39486648)
- [[evodiamine co-treated with tetramethylpyrazine] affects prostaglandin secretion] which results in decreased secretion of Dinoprostone, in Endometrium, Stromal Cells, Extracellular Fluid (PMID 39486648)
- tetramethylpyrazine results in decreased reactive oxygen species biosynthetic process, in Hep G2 Cells (PMID 28034800)
- tetramethylpyrazine inhibits the reaction [sodium arsenite affects regulation of MAPK cascade], in Kidney Tubules, Proximal, Epithelial Cells, Cell Line (PMID 24961358)
- [evodiamine co-treated with tetramethylpyrazine] affects regulation of mitochondrial membrane potential, in Endometrium, Stromal Cells, Mitochondria (PMID 39486648)
- tetramethylpyrazine results in decreased response to sodium arsenite, in Kidney Tubules, Proximal, Epithelial Cells, Cell Line (PMID 24961358)
- tetramethylpyrazine results in increased superoxide dismutase activity, in Hep G2 Cells (PMID 28034800)
